Pathway: AMP biosynthesis via de novo pathway
Organism: Geotalea daltonii (strain DSM 22248 / JCM 15807 / FRC-32) (Geobacter daltonii)

Class: Purine metabolism

Sub-pathway: AMP from IMP
Step 1 of 2: Adenylosuccinate synthetase, gene purA (Geob_0846), UniProt B9M1R2, EC 6.3.4.4
  IMP + L-aspartate + GTP = N(6)-(1,2-dicarboxyethyl)-AMP + GDP + phosphate + 2 H(+) [RHEA:15753]
  Cofactors: Mg(2+)
  Location: Cytoplasm
  Evidence for the pathway: by sequence model
